# DCTN5
Organism: Homo sapiens
Identifier: Q9BTE1
Protein name: Dynactin subunit 5

Regulation collected from pathway and interaction resources:
Binding partners, no direction known: NINL [HPRD, SPIKE; PMID 16189514]

Intercellular roles and location: intracellular